N-(2-hydroxyhexacosanoyl)-sphinganine (cpd39920) in ModelSEED biochemistry

formula C44H89NO4, charge 0; SMILES CCCCCCCCCCCCCCCCCCCCCCCCC(O)C(=O)N[C@@H](CO)[C@H](O)CCCCCCCCCCCCCCC; InChIKey BAZWIFLKHLJIPY-WJYGDXIFSA-N

Synonyms: 26-hydroxy-N-[(1S,2R)-2-hydroxy-1-(hydroxymethyl)heptadecyl]hexacosanamide

ChEBI 52372

Formed in:
- Sphinganine + 2-hydroxyhexacosanoyl-CoA <=> CoA + H+ + N-(2-hydroxyhexacosanoyl)-sphinganine (rxn50197)
- NADPH + O2 + H+ + Cer(d18:0/26:0) => H2O + NADP + N-(2-hydroxyhexacosanoyl)-sphinganine (rxn50215)
Consumed in:
- L-1-phosphatidyl-inositols + N-(2-hydroxyhexacosanoyl)-sphinganine <=> IPC-2' (C26) + a 1,2-diacyl-sn-glycerol (rxn50230)